Organism: Homo sapiens

Steps (the source gives no order; links and order are inferred where one step's product is used by another):

1. Complex assembly
Equation: TNF-alpha [extracellular region] + TNF R/SODD -> TNF/TNF R/SODD
Where:
  TNF R/SODD = complex of SODD (BAG4), TNF R
  TNF R = any of TNF receptor superfamily member 1A (TNFRSF1A)
  TNF/TNF R/SODD = complex of SODD (BAG4), TNF R, TNF-alpha
Followed by: step 2

2. Complex assembly
Equation: RIP (RIPK1) + RAIDD (CRADD) + cIAP (BIRC3) + TRADD + TNF/TNF R/SODD + MADD + TRAF2 -> SODD (BAG4) + TNF/TNF R/TRADD/MADD/cIAP/RIP/TRAF2/RAIDD
Where:
  TNF/TNF R/TRADD/MADD/cIAP/RIP/TRAF2/RAIDD = complex of cIAP (BIRC3), TNF R, MADD, TRADD, RAIDD (CRADD), TNF-alpha, RIP (RIPK1), TRAF2

Members (9): BAG4, BIRC3, CRADD, MADD, RIPK1, TNF, TNFRSF1A, TRADD, TRAF2

Pathway: sodd/tnfr1 signaling pathway
BioCarta (as imported by the Pathway Interaction Database) soddpathway